# ZER1
Organism: Homo sapiens
Identifier: Q7Z7L7
Protein name: Protein zer-1 homolog

Regulation collected from pathway and interaction resources:
- Binding partners, no direction known: CUL2 [HPRD, SPIKE; PMID 17304241]

Intercellular roles and location: intracellular